MNXR164091: reaction in the MetaNetX namespace

Reaction: FADH2 (MNXM1105762) + 2 H(+) (MNXM1) + O2 (MNXM735438) + chloride (MNXM735978) + melleolide F (MNXM818526) = FAD (MNXM1364149) + 6'-chloromelleolide F (MNXM818527) + 2 H2O (WATER)
Mass and charge balanced.
Compounds:
- FADH2 (MNXM1105762; chebi:58307), C27H33N9O15P2, charge -2, SMILES CC1=CC2=C(C=C1C)N(C[C@H](O)[C@H](O)[C@H](O)COP(=O)([O-])OP(=O)([O-])OC[C@H]1O[C@@H](N3C=NC4=C3N=CN=C4N)[C@H](O)[C@@H]1O)C1=C(N2)C(=O)NC(=O)N1
- H(+) (MNXM1; mnx:PROTON), H, charge 1, SMILES [H+]
- O2 (MNXM735438; chebi:15379), O2, charge 0, SMILES O=O
- chloride (MNXM735978; chebi:17996), Cl, charge -1, SMILES [Cl-]
- melleolide F (MNXM818526; chebi:167712), C23H30O6, charge 0, SMILES CC1=CC(O)=CC(O)=C1C(=O)O[C@@H]1C[C@]2(C)[C@H]3CC(C)(C)C[C@H]3C=C(CO)[C@]12O
- FAD (MNXM1364149; chebi:57692), C27H33N9O15P2, charge 0, SMILES CC1=CC2=C(C=C1C)N(C[C@H](O)[C@H](O)[C@H](O)COP(=O)(O)OP(=O)(O)OC[C@H]1O[C@@H](N3C=NC4=C3N=CN=C4N)[C@H](O)[C@@H]1O)C1=NC(=O)NC(=O)C1=N2
- 6'-chloromelleolide F (MNXM818527; chebi:167713), C23H28ClO6, charge -1, SMILES CC1=C(Cl)C([O-])=CC(O)=C1C(=O)O[C@@H]1C[C@]2(C)[C@H]3CC(C)(C)C[C@H]3C=C(CO)[C@]12O
- H2O (WATER; mnx:WATER), H2O, charge 0, SMILES [H]O[H]
EC numbers: 1.14.19

The same reaction in each source database:
- MetaCyc RXN-18831: melleolide F + chloride + FADH2 + dioxygen => 6'-chloromelleolide F + FAD + 2 H2O
- Rhea 67160: melleolide F + FADH2 + chloride + O2 = 6'-chloromelleolide F + FAD + 2 H2O + H(+)
- ModelSEED rxn47999: O2 + H+ + Cl- + FADH2 + melleolide F = 2 H2O + FAD + 6'-chloromelleolide F
